Pathway: AMP biosynthesis via de novo pathway
Organism: Halothermothrix orenii (strain H 168 / OCM 544 / DSM 9562)

Class: Purine metabolism

Sub-pathway: AMP from IMP
Step 1 of 2: Adenylosuccinate synthetase, gene purA (Hore_23100), UniProt B8D1A3, EC 6.3.4.4
  IMP + L-aspartate + GTP = N(6)-(1,2-dicarboxyethyl)-AMP + GDP + phosphate + 2 H(+) [RHEA:15753]
  Cofactors: Mg(2+)
  Location: Cytoplasm
  Function: Plays an important role in the de novo pathway of purine nucleotide biosynthesis. Catalyzes the first committed step in the biosynthesis of AMP from IMP.
  Evidence for the pathway: by sequence model
